Pathway: pyruvate fermentation to lactate
Organism: Staphylococcus carnosus (strain TM300)

Class: Fermentation

Sub-pathway: (S)-lactate from pyruvate
Step 1 of 1: L-lactate dehydrogenase, gene ldh (Sca_1369), UniProt B9DN51, EC 1.1.1.27
  (S)-lactate + NAD(+) = pyruvate + NADH + H(+) [RHEA:23444]
  Location: Cytoplasm
  Function: Catalyzes the conversion of lactate to pyruvate.
  Evidence for the pathway: by sequence model
